MAP3K19 (Homo sapiens): relations recorded in HumanCyc
Pathway Commons derived these pairs by rule from the database's reactions. Any PMIDs belong to those reactions, and may not test the pair.

MAP3K19 catalyses a step that follows the step catalysed by OGA [PMID 11788610].